Possible Homo sapiens genes, matched automatically to the figure's text: SMAD2, SMAD3, SMAD5, SMAD1, SMAD4

Caption: TGF-β signaling pathways. TGF-βs signal by binding to a specific, heteromeric complex that includes types I and II kinase receptors (TβRI/ALK-5 and TβRII, respectively). In most cells, TGF-β binds to a complex of TβRII and TβRI/ALK-5 complex, but in endothelial cells, they can also bind to a complex of TβRII and ALK-1. The coreceptor endoglin inhibits TGF-β binding to the TβRII-ALK-5 complex and promotes TGF-β binding to the TβRII-ALK-1 complex, thus activating ALK-1 signaling. In a similar manner, bone morphogenetic proteins (BMPs) also bind to complexes of two types of receptors—that is, the type I receptors ALK-1, -2, -3, or -6, and the type II receptors BMPRII, ActRIIA, or ActRIIB. Intracellular signaling through Smad activation can be divided into two pathways. In one pathway, ALK-5 phosphorylates, and thus activates, Smad2 and Smad3, and in the other one, ALK-1, -2, -3, and -6 activate Smad1, Smad5, and Smad8. These receptor-activated Smads form heteromeric complexes with the common mediator Smad, Smad4. These complexes translocate into the nucleus, where they act as transcription factor complexes and regulate the expression of specific target genes.
Paper: TGF-β Signaling in Control of Cardiovascular Function. Marie-José Goumans, et al. Cold Spring Harb Perspect Biol. 2018 Feb;10(2):a022210. PMC5793760, F4
Pathway figure: TGFB signaling pathways
